A biosynthetic gene cluster
Organism: Streptomyces antibioticus (NCBI taxon 1890)
Biosynthetic class: PKS
Locus: FJ545274.1. Evidence linking the locus to the compound: Knock-out studies
Annotation: completeness unknown, quality questionable.

Genes, in cluster order
ACN69973.1 (254 aa, + strand): metallo beta lactamase family protein
ACN69974.1 (81 aa, + strand): hypothetical protein
ACN69975.1 (429 aa, - strand): putative penicillin binding protein
ACN69976.1 (253 aa, + strand): hypothetical protein
idmA (ACN69977.1; 252 aa, + strand): type II thioesterase. predicted role: biosynthetic, additional; domain order Thioesterase
idmB (ACN69978.1; 529 aa, + strand): acyl-CoA carboxylase. predicted role: biosynthetic, additional
idmC (ACN69979.1; 516 aa, - strand): efflux transporter. predicted role: transport
idmD (ACN69980.1; 198 aa, - strand): MarR regulatory protein
idmE (ACN69981.1; 569 aa, - strand): hydroxybutyryl-CoA dehydrogenase. predicted role: biosynthetic, additional
idmF (ACN69982.1; 458 aa, - strand): crotonyl-CoA reductase/carboxylase. predicted role: biosynthetic, additional; domain order PKS_ER
idmG (ACN69983.1; 908 aa, + strand): LuxR family transcriptional regulator. predicted role: regulatory
idmH (ACN69984.1; 145 aa, - strand): hypothetical protein. predicted role: biosynthetic, additional; domains PF07366
idmI (ACN69985.1; 377 aa, + strand): prolyl carrier protein dehydrogenase. predicted role: biosynthetic, additional; domains Acyl-CoA_dh_N, Acyl-CoA_dh_M, Acyl-CoA_dh_1
idmJ (ACN69986.1; 496 aa, + strand): proline adenyltransferase. predicted role: biosynthetic, additional; amp-binding domain accepting proline (Homology [PMID 19301315]); domain order AMP-binding
idmK (ACN69987.1; 91 aa, + strand): proline carrier protein. predicted role: biosynthetic, additional; domain order PP-binding
idmL (ACN69988.1; 4779 aa, + strand): polyketide synthase. predicted role: biosynthetic; domain order PKS_KS(Hybrid-KS) - PKS_AT - ACP - PKS_KS(Hybrid-KS) - PKS_AT - PKS_KR - ACP - PKS_KS(Modular-KS) - PKS_AT - PKS_DH - PKS_ER - PKS_KR - ACP
idmM (ACN69989.1; 3596 aa, + strand): polyketide synthase. predicted role: biosynthetic; domain order PKS_KS(Modular-KS) - PKS_AT - PKS_DH - PKS_KR - PKS_PP - PKS_KS(Modular-KS) - PKS_AT - PKS_DH - PKS_KR - ACP - PKS_Docking_Cterm
idmN (ACN69990.1; 5214 aa, + strand): polyketide synthase. predicted role: biosynthetic; domain order PKS_Docking_Nterm - PKS_KS(Modular-KS) - PKS_AT - PKS_DH - PKS_KR - PKS_PP - PKS_KS(Modular-KS) - PKS_AT - PKS_DH - PKS_KR - PKS_PP - PKS_KS(Modular-KS) - PKS_AT - PKS_KR - PKS_PP - PKS_Docking_Cterm
idmO (ACN69991.1; 2175 aa, + strand): polyketide synthase. predicted role: biosynthetic; domain order PKS_Docking_Nterm - PKS_KS(Modular-KS) - PKS_AT - PKS_DH - PKS_ER - PKS_KR - PKS_PP - PKS_Docking_Cterm
idmP (ACN69992.1; 2547 aa, + strand): polyketide synthase. predicted role: biosynthetic; domain order PKS_KS(Modular-KS) - PKS_AT - PKS_KR - PKS_PP - PKS_KS(Modular-KS)
ACN69993.1 (491 aa, + strand): hypothetical protein
ACN69994.1 (146 aa, - strand): hypothetical protein
ACN69995.1 (133 aa, + strand): putative replication initiation protein

References: PMID 19301315

This cluster makes X-14547 (MIBiG BGC0000079).

Compounds
X-14547: C31H43NO4, 493.3192 Da; SMILES CC[C@H]1CC[C@@H]2[C@@H]1C=C[C@H]([C@H]2C(=O)C3=CC=CN3)/C=C/C=C(\CC)/[C@H]4[C@H](CC[C@@H](O4)[C@@H](C)C(=O)O)C; bioactivity: antibacterial, antifungal; database ids pubchem:10345604